NRBP2
Organism: Homo sapiens
Identifier: Q9NSY0
Protein name: Nuclear receptor-binding protein 2

Regulation collected from pathway and interaction resources:
1. Binding partners, no direction known: TSC22D4 [HINT, IntAct; PMID 32707033, 33961781, 25416956]

Intercellular roles and location: intracellular, receptor